A Metabolic Profiling Strategy for the Dissection of Plant Defense against Fungal Pathogens
A Metabolic Profiling Strategy for the Dissection of Plant Defense against Fungal Pathogens. Konstantinos A. Aliferis, et al. PLoS One. 2014;9(11):e111930. PMC4219818, F4

Genes in the reference pathway of KEGG for soybean that are hyperlinked to gene entries are displayed. Metabolite fluctuations are coded using a color code based on P-values (P<0.05) performing the Student's t-test and means of scaled and centered PLS regression coefficients (CoeffCS) from five biological replications and a quality control sample per treatment. Dashed lines symbolize multi-step or not fully elucidated reactions and solid lines one-step reactions. [3PGA; 3-phosphoglycerate, isoflavone synthase 1; C3′H; coumaroylquinate (coumaroylshikimate) 3′-monooxygenase, EC: 1.14.13.36, NCBI-GeneID: 100811080, C4H; coumarate 4-hydroxylase, EC: 1.14.13.11, NCBI-GeneID: 100499623, CAD; cinnamyl-alcohol dehydrogenase, EC: 1.1.1.195, NCBI-GeneID: 100777558, CHI; chalconeisomerase (5 isozymes), F6P; fructose-6-phosphate, G6P; glucose-6-phosphate, β-Glu; glucosidase β-glucosidase, EC: 3.2.1.21, NCBI-GeneID: 100779642, HIDH; 2-hydroxyisoflavanone dehydratase, EC: 4.2.1.105, NCBI-GeneID: 547489, IF7GT; isoflavone 7′-O-glucosyltransferase, EC: 2.4.1.170, NCBI-GeneID: 100101902, IFS1; isoflavone synthase 1, EC: 5.4.99.-, NCBI-GeneID: 100037450, IOMT; isoflavone 7′-O-Methyltransferase (14 isozymes), PAL; phenylalanine ammonia-lyase, EC: 4.3.1.24, NCBI-Gene ID: 100787902, PEP; phosphoenolpyruvate].
